MEIS2
Organism: Homo sapiens

Complexes listed under this subunit:
- MEIS2, HOXB13 [PDB; PDB:5eg0]
- MEIS2 x2 [PDB; PDB:5bng, PDB:3k2a, PDB:4xrm]
- Hoxa9-PBX2-Meis1 complex: MEIS1, MEIS2, HOXA9, PBX2 [Compleat; PMID 10082572]
- Acinar cell-specific C complex: MEIS1, MEIS2, PBX1, PBX2, PBX3, PDX1 [Compleat; PMID 11279116]